1-(3-benzyl-2-imino-2,3-dihydro-1H-benzo(d)imidazol-1-yl)-3-(p-tolyloxy)propan-2-ol
Aedes aegypti, Comparative Toxicogenomics Database, MeSH C585410

1-(3-benzyl-2-imino-2,3-dihydro-1H-benzo(d)imidazol-1-yl)-3-(p-tolyloxy)propan-2-ol results in decreased activity of protein:
- IRK1 (PMID 24959745)

Effects on cell and tissue processes:
- 1-(3-benzyl-2-imino-2,3-dihydro-1H-benzo(d)imidazol-1-yl)-3-(p-tolyloxy)propan-2-ol results in decreased excretion (PMID 24959745)
- 1-(3-benzyl-2-imino-2,3-dihydro-1H-benzo(d)imidazol-1-yl)-3-(p-tolyloxy)propan-2-ol results in decreased inward rectifier potassium channel activity, in Oocytes (PMID 24959745)
